# Crp regulon

Organism: Photorhabdus luminescens subsp. laumondii TTO1
Source: RegPrecise 3
Regulator type: Transcription factor
Regulation mode: activator (repressor)
Size: 155 genes in 98 operons
Method: comparative genomics reconstruction; positions are relative to the first gene's start codon

Regulated operons:
- guaB-guaA. Site: ACATGTGAGAAAGATCAAATTT at -176 (score 4.4). Genes: guaB (plu2713): inosine-5'-monophosphate dehydrogenase; guaA (plu2712): bifunctional GMP synthase/glutamine amidotransferase protein.
- ackA-pta. Site: TAGCATGATGTTAATCATTTAA at -121 (score 3.6). Genes: ackA (plu3095): acetate kinase; pta (plu3096): phosphate acetyltransferase.
- acs-yjcH-actP. Site: TTGCGTGATCTTCCGCGCAAAA at -98 (score 4.2). Genes: acs (plu0074): acetyl-coenzyme A synthetase; yjcH (plu0073): membrane protein; actP (plu0072): acetate permease.
- adhE. Sites: TATTTTTATTAGATTAAAAATT at -237 (score 3.7); TTATGTGATTAAGATCAATATA at -138 (score 4.6). Genes: adhE (plu2496): Alcohol dehydrogenase (EC 1.1.1.1); Acetaldehyde dehydrogenase (EC 1.2.1.10).
- ansB. Site: AAGTCTGGTATGTATCACAGAT at -76 (score 3.8). Genes: ansB (plu1616): periplasmic L-asparaginase II.
- argE. Site: TAATGTATTTTTATTCAAAAAA at -65 (score 3.9). Genes: argE (plu4745): acetylornithine deacetylase.
- iciA. Site: CATAGTGATATTCAGAAAAATA at -41 (score 3.6). Genes: iciA (plu3610): chromosome replication initiation inhibitor protein.
- aroF-tyrA. Site: TGTTTTGATATTGATTTTATTT at -262 (score 3.6). Genes: aroF (plu1262): phospho-2-dehydro-3-deoxyheptonate aldolase; tyrA (plu1263): T-protein [includes: chorismate mutase and prephenate dehydrogenase].
- aroH. Site: TATTGTAATTTCCATTATCTAT at -62 (score 3.8). Genes: aroH (plu2630): phospho-2-dehydro-3-deoxyheptonate aldolase.
- aspA-dcuA. Sites: AGATATAATTGGGGTCACAGTT at -274 (score 3.8); AATTGTGATAAATATCACATAT at -211 (score 5.6). Genes: aspA (plu4137): aspartate ammonia-lyase; dcuA (plu4138): anaerobic C-4-dicarboxylate symporter.
- astC-astA-astD-astB-astE. Site: AAAGATGATGCGGAGCATATTA at -66 (score 3.8). Genes: astC (plu3110): bifunctional succinylornithine transaminase/acetylornithine transaminase; astA (plu3109): arginine succinyltransferase; astD (plu3108): succinylglutamic semialdehyde dehydrogenase; astB (plu3107): succinylarginine dihydrolase; astE (plu3106): succinylglutamate desuccinylase.
- atpI-atpB-atpE-atpF-atpH-atpA-atpG-atpD-atpC. Site: TTATGTGATTTAAATCACATTT at -265 (score 5.7). Genes: atpI (plu0047): ATP synthase subunit I; atpB (plu0046): ATP synthase subunit A; atpE (plu0045): ATP synthase subunit C; atpF (plu0044): ATP synthase subunit B; atpH (plu0043): ATP synthase subunit D; atpA (plu0042): ATP synthase subunit A; atpG (plu0041): ATP synthase subunit C; atpD (plu0040): ATP synthase subunit B; atpC (plu0039): ATP synthase epsilon subunit.
- b1821. Sites: TATTGTGCTATCTTTTAAATTG at -281 (score 3.9); AAACGTGGTGCGGGTAACCTTA at -179 (score 3.7). Genes: b1821 (plu2701): hypothetical protein.
- yedJ. Site: AAATGTGATGTGAATCACACAA at -156 (score 5.6). Genes: yedJ (plu0518): hypothetical protein.
- cdd. Site: CTATATGATATTTATCACATTA at -75 (score 4.7). Genes: cdd (plu1547): cytidine deaminase.
- clpS-clpA. Site: AAGTTTGATATAGATAACGATA at -170 (score 4.3). Genes: clpS (plu1593): ATP-dependent Clp protease adaptor protein; clpA (plu1594): ATP-dependent CLP protease ATP-binding subunit.
- creA. Site: CTTTGTGAAATTATTCTAATAA at -111 (score 4). Genes: creA (plu0561): hypothetical protein.
- cspD. Site: TATCGTTATCTATATCAAACTT at -194 (score 4.6). Genes: cspD (plu1592): cold shock-like protein.
- cycA2. Site: TATAGTAATCTGTGTCACAATA at -102 (score 4.6). Genes: cycA2 (plu1965): D-alanine/D-serine/glycine permease.
- cytR. Sites: ATTTGCGAGCCATATCGAATAA at -213 (score 4.2); ATAAATGATTTATATCACACTT at -195 (score 4.6). Genes: cytR (plu4760): transcriptional repressor.
- dadA-dadX. Site: AATTGTGATCTAAATCATAAAT at -114 (score 5.4). Genes: dadA (plu2561): D-amino acid dehydrogenase small subunit; dadX (plu2560): alanine racemase.
- dctA. Site: TTATGTGATCTATATCTTAAAA at -176 (score 4.9). Genes: dctA (plu3205): C4-dicarboxylate transport protein.
- deaD. Site: TAATTTGAGCCAGTTCACATTT at -95 (score 5). Genes: deaD (plu4523): ATP-independent RNA helicase.
- dppA-dppB-dppC-dppD-dppF. Site: AAATGTGCGCATTGTCATGTTT at -223 (score 3.7). Genes: dppA (plu0300): dipeptide ABC transporter, substrate-binding protein; dppB (plu0301): dipeptide ABC transporter, permease protein; dppC (plu0302): dipeptide transporter; dppD (plu0303): dipeptide transporter ATP-binding subunit; dppF (plu0304): dipeptide transporter ATP-binding subunit.
- dsdC. Sites: TTCAGTGATACCGATCAAAATT at -124 (score 4.4); ATTTGCGATTTAAATCACTAAA at -94 (score 4.5). Genes: dsdC (plu1968): DNA-binding transcriptional dual regulator.
- dsdX. Sites: TTTAGTGATTTAAATCGCAAAT at -169 (score 4.9); AATTTTGATCGGTATCACTGAA at -139 (score 4.4). Genes: dsdX (plu1969): DsdX permease.
- dusB-fis. Site: CTAAGTGATAAACTTTACCAAT at -191 (score 3.7). Genes: dusB (plu4088): tRNA-dihydrouridine synthase B; fis (plu4089): DNA-binding protein Fis.
- fadB. Sites: CAGTGAGATACAAATCTCACTT at -133 (score 3.8); ACTTGTGATCACCCTTGCAAAA at -115 (score 3.9). Genes: fadB (plu4402): 4-enzyme protein: 3-hydroxyacyl-CoA dehydrogenase; 3-hydroxybutyryl-CoA epimerase; delta(3)-cis-delta(2)-trans-enoyl-CoA isomerase; enoyl-CoA hydratase.
- fadD-rnd. Sites: AAATGCTATCTTAAGCAAAAAA at -288 (score 3.8); ATTAGTGATGTGTATCTCAACC at -137 (score 4). Genes: fadD (plu2134): long-chain-fatty-acid--CoA ligase; rnd (plu2135): ribonuclease D.
- fadH. Site: TTTCATGACCTTCATCACATTC at -161 (score 4.3). Genes: fadH (plu3990): 2,4-dienoyl-CoA reductase [NADPH] (2,4-dienoyl coenzyme A reductase).
- focA-pflB. Site: AATTATGATCTATATCAAATTC at -88 (score 4.7). Genes: focA (plu1614): formate transporter; pflB (plu1613): formate acetyltransferase.
- fruB-fruA. Site: AAATGTGAGTAATCTCAAAAAA at -180 (score 4.7). Genes: fruB (plu1992): PTS system, fructose-specific IIA/FPr component; fruA (plu1993): PTS system, fructose-specific IIBC component.
- fruK. Site: TTTAGTGATATAAATAGAACTG at -72 (score 3.7). Genes: fruK (plu2858): 1-phosphofructokinase.
- fxsA. Site: ATATGTGATATTTATCACAATT at -188 (score 5.6). Genes: fxsA (plu4136): suppressor of F plamsid exlusion of phage T7.
- galT-galK-galM. Site: TTGCGTGATTGGTATCTCAGAT at -120 (score 4.3). Genes: galT (plu0575): galactose-1-phosphate uridylyltransferase; galK (plu0576): galactokinase; galM (plu0577): aldose 1-epimerase.
- gapA. Site: TATTGTGATGTGACTCGCATAT at -224 (score 5.4). Genes: gapA (plu2558): glyceraldehyde-3-phosphate dehydrogenase.
- glpE-glpG-glpR2. Site: TAACGTATTACTGATAACAAAT at -102 (score 3.6). Genes: glpE (plu0197): thiosulfate sulfurtransferase; glpG (plu0196): predicted intramembrane serine protease; glpR2 (plu0195): DNA-binding transcriptional repressor.
- glpT-glpQ. Site: TATTGTGACAATTGTCACAATT at -250 (score 4.9). Genes: glpT (plu4119): glycerol-3-phosphate transporter; glpQ (plu4120): glycerophosphoryl diester phosphodiesterase.
- glyA. Site: TAGCGTAATTTTCATTACACTA at -178 (score 3.8). Genes: glyA (plu3291): serine hydroxymethyltransferase.
- gnd. Site: ACATGTGATCACATTAACAAAT at -74 (score 4.4). Genes: gnd (plu1560): 6-phosphogluconate dehydrogenase, decarboxylating.
- gntK-gntU. Site: ATTTGTGATAAATATCACATTT at -136 (score 5.5). Genes: gntK (plu0497): gluconate kinase 1; gntU (plu0498): Low-affinity gluconate transporter (Gluconate permease).
- gltB-gltD. Site: ATATTTGACCTGATTTATATTT at -241 (score 4). Genes: gltB (plu4009): glutamate synthase, large subunit; gltD (plu4010): glutamate synthase, small subunit.
- hpaG-hpaG-hpaE-hpaD-hpaF. Sites: AATAATGATAAAAAACAAATTT at -159 (score 3.7); TATTGTTACTGAGATCACAATT at -129 (score 4.9). Genes: hpaG (plu0990): 4-hydroxyphenylacetate catabolism; hpaG (plu0989): 4-hydroxyphenylacetate catabolism; hpaE (plu0988): 4-hydroxyphenylacetate catabolism; hpaD (plu0987): 4-hydroxyphenylacetate catabolism; hpaF (plu0986): 4-hydroxyphenylacetate catabolism.
- hpaR. Sites: AATTTTAATTGTGATCTCAGTA at -285 (score 3.9); AATTGTGATCTCAGTAACAATA at -279 (score 5). Genes: hpaR (plu0991): 4-hydroxyphenylacetate catabolism.
- hpt. Site: AATTCTGATATGCTTTGCAAAA at -144 (score 4). Genes: hpt (plu0860): hypoxanthine phosphoribosyltransferase.
- hutU-hutH. Site: ATTTGTGATTATAAACACAAAA at -203 (score 4.7). Genes: hutU (plu3193): urocanate hydratase; hutH (plu3192): histidine ammonia-lyase.
- lrhA. Sites: TTCTTTGACGTGAGTCAGAAAA at -287 (score 3.7); TGACGTGAGTCAGAAAACAAAA at -282 (score 3.8); TAATTTGATAGTGCTTACGTAA at -73 (score 4.2). Genes: lrhA (plu3090): transcriptional regulator, LysR family.
- maeB. Site: TGTTATGATTTGACACACAGTA at -74 (score 4). Genes: maeB (plu2719): malic enzyme.
- malE-malF-malG. Sites: AATTGTGATATTTATCGCAAAA at -213 (score 5.3); TTTTGTAATAGAGATCACACCC at -150 (score 4.1). Genes: malE (plu0458): maltose ABC transporter periplasmic protein; malF (plu0459): ABC superfamily (membrane), maltose transport protein; malG (plu0460): ABC superfamily (membrane), maltose transport protein.
- malK-lamB-malM. Sites: GGGTGTGATCTCTATTACAAAA at -250 (score 4); AAGCGTGCCGTTGCCCACAAAA at -221 (score 3.8); TTTTGCGATAAATATCACAATT at -187 (score 4.9). Genes: malK (plu0457): maltose/maltodextrin transporter ATP-binding protein; lamB (plu0456): maltoporin; malM (plu0455): maltose regulon periplasmic protein.
- nagE. Sites: AAATTTGAACCCGTTTACTATT at -200 (score 3.7); TATCGCTACAGTGATCACAATT at -132 (score 3.9). Genes: nagE (plu1318): PTS system, N-acetylglucosamine-specific IIA component (EC 2.7.1.69) / PTS system, N-acetylglucosamine-specific IIB component (EC 2.7.1.69) / PTS system, N-acetylglucosamine-specific IIC component (EC 2.7.1.69).
- ndh. Site: GAATTTGATGTTGTTCAATTTT at -154 (score 3.8). Genes: ndh (plu2821): NADH dehydrogenase (EC 1.6.99.3).
- nhaA. Site: TATTGAGATGTAGATCATCAAT at -122 (score 4.4). Genes: nhaA (plu0587): Na+/H+ antiporter NhaA type.
- nupC. Site: TAATGTGATATCTATACTCTAT at -213 (score 3.8). Genes: nupC (plu1399): Nucleoside permease NupC.
- nupC2. Site: TTGTGTGATTCACATCACATTT at -178 (score 5.5). Genes: nupC2 (plu0519): Na+ dependent nucleoside transporter.
- ompW. Sites: AACTTTGATTTGGATCAAGTTA at -164 (score 4.3); TATTTTGATTGACTTTAAATCA at -39 (score 3.8). Genes: ompW (plu2478): outer membrane protein W.
- osmY. Site: GATTGTGATTCTGCTTAGATTA at -167 (score 3.8). Genes: osmY (plu4248): Osmotically inducible protein OsmY.
- pck. Site: TTTTTTGATAACTATCGCTGTT at -86 (score 3.8). Genes: pck (plu0100): Phosphoenolpyruvate carboxykinase [ATP] (EC 4.1.1.49).
- pgi. Site: TGACGCGATGAGAATCATAAAA at -205 (score 3.8). Genes: pgi (plu4379): Glucose-6-phosphate isomerase (EC 5.3.1.9).
- putP. Site: AAATGTGATTCAGTAAACGTTT at -243 (score 4.4). Genes: putP (plu1958): Proline/sodium symporter PutP (TC 2.A.21.2.1).
- rnk. Site: GTTCGTGATCATGATCTCTTTA at -127 (score 3.7). Genes: rnk (plu4046): Regulator of nucleoside diphosphate kinase.
- serA. Sites: TTTAGTGATATATTTCATATCT at -207 (score 4.4); TTATTTGATCTAAATCCTAATT at -178 (score 4.2); TTATGTGATGGGAATAGCAATC at -105 (score 4.4). Genes: serA (plu3605): D-3-phosphoglycerate dehydrogenase.
- sodA. Site: TTTTGCGCGGAAGATCACGCAA at -297 (score 3.7). Genes: sodA (plu0075): Manganese superoxide dismutase (EC 1.15.1.1).
- CKO_00488. Sites: GCTAGTGATATTAGTCACAAAT at -195 (score 3.8); AATTGTGATAGCGCTATCATTT at -145 (score 4.7). Genes: CKO_00488 (plu1978): LacI-family transcriptional regulator.
- tdk. Site: TGGTGTGATGGTGGTCATGAAT at -157 (score 4.1). Genes: tdk (plu2497): Thymidine kinase (EC 2.7.1.21).
- thrA-thrB-thrC. Site: ATGTTTGACTTTGCGCACAAAT at -223 (score 4.2). Genes: thrA (plu0563): Aspartokinase (EC 2.7.2.4) / Homoserine dehydrogenase (EC 1.1.1.3); thrB (plu0564): Homoserine kinase (EC 2.7.1.39); thrC (plu0565): Threonine synthase (EC 4.2.3.1).
- treB-treC. Site: CAATGTGATCTTCAACCCATTT at -127 (score 4.3). Genes: treB (plu3288): PTS system, trehalose-specific IIB component (EC 2.7.1.69) / PTS system, trehalose-specific IIC component (EC 2.7.1.69); treC (plu3287): Trehalose-6-phosphate hydrolase (EC 3.2.1.93).
- udp. Sites: TTTTGTGATTTATATCTCAAAA at -271 (score 5.2); TGAAGTGACATTTATCACTAAA at -219 (score 4). Genes: udp (plu4417): Uridine phosphorylase (EC 2.4.2.3).
- xylA. Site: ATTTATGAGATAAATCACACAA at -251 (score 4.6). Genes: xylA (plu2275): Xylose isomerase (EC 5.3.1.5).
- yafK. Site: TCAAGTGATTTAGTTCAAGCAA at -232 (score 3.9). Genes: yafK (plu1195): hypothetical protein.
- ybhK. Site: ATTTGTGATCAGTTAAAACATT at -119 (score 3.8). Genes: ybhK (plu1498): hypothetical protein.
- ycaI-msbA-lpxK. Sites: ATTTGATATCAGTATCGCAATG at -230 (score 3.7); ATTTGCGAAGCTGTTCGCATAT at -152 (score 4.4). Genes: ycaI (plu1629): hypothetical protein; msbA (plu1630): fused lipid transporter subunits of ABC superfamily: membrane component/ATP-binding component; lpxK (plu1631): tetraacyldisaccharide 4'-kinase.
- ychE. Site: TATATTGATCTTAATCACATAA at -295 (score 4.9). Genes: ychE (plu2495): putative channel protein.
- ychH. Site: AGTTGTGATCGTGTCCGCAATG at -189 (score 4.1). Genes: ychH (plu2065): membrane protein.
- msrB-b1777. Site: ATATGCGAGTCACATCACAATA at -267 (score 4.6). Genes: msrB (plu2557): methionine sulfoxide reductase B; b1777 (plu2556): conserved hypothetical protein.
- hexR. Site: TTTTATGAAAAACATTAAATTA at -132 (score 3.7). Genes: hexR (plu2121): Phosphogluconate repressor HexR, RpiR family.
- yecF. Sites: TATTCTGATTATGATAAAATTA at -177 (score 4); ATATATGATTTTAACAACAATT at -132 (score 4). Genes: yecF (plu2029): hypothetical protein.
- yegH. Site: ATTTGTTAATGTGATCACATGT at -193 (score 3.9). Genes: yegH (plu1559): putative membrane protein.
- yejG. Sites: AAATGAGAGATTGATCTCACTT at -185 (score 4.1); ATGAGAGATTGATCTCACTTTT at -183 (score 3.6); TAATGTAATACTATAAACACAA at -141 (score 3.8). Genes: yejG (plu2865): hypothetical protein.
- raiA. Site: AATAGTGATTTAGATCACCTTT at -87 (score 5.1). Genes: raiA (plu1266): stationary phase translation inhibitor and ribosome stability factor.
- ygbJ-ygbK. Sites: ATAAATAATATAAATCAAATAA at -147 (score 3.8); GAATGTGATAACCATCGTGTAT at -90 (score 3.7). Genes: ygbJ (plu2507): D-beta-hydroxybutyrate dehydrogenase (EC 1.1.1.30); ygbK (plu2508): hypothetical protein.
- yifB. Site: TAATTTAATTTAAATTTCAAAA at -268 (score 3.7). Genes: yifB (plu4686): magnesium chelatase family protein.
- mlc. Site: TTTCGTGCTGAATATCACATAT at -119 (score 4.8). Genes: mlc (plu2226): ROK family transcriptional regulatory protein.
- zwf. Site: TAATTTAATGTTTTTCATAAAA at -234 (score 4.2). Genes: zwf (plu2122): Glucose-6-phosphate 1-dehydrogenase (EC 1.1.1.49).
- prpR. Site: ATATATGATTGTTTTTAAATTA at -225 (score 4). Genes: prpR (plu3543): Propionate catabolism operon regulatory protein PrpR.
- pulE. Sites: AAATGTGAATCGACAAACAATT at -227 (score 4.1); ATATTTGAATTTTAATTCATTA at -182 (score 3.2). Genes: pulE (plu3639): conserved protein with nucleoside triphosphate hydrolase domain.
- acnB. Site: TTCTGTGAACGAATTAACATCG at -261 (score 3.6). Genes: acnB (plu3619): Aconitate hydratase 2 (EC 4.2.1.3).
- prpB. Site: TAATTTAAAAACAATCATATAT at -129 (score 3.6). Genes: prpB (plu3542): Methylisocitrate lyase (EC 4.1.3.30).
- lsrR-ydeV. Site: AATTGTGATCTTGGCAATATTT at -137 (score 4.3). Genes: lsrR (plu3142): LsrR, transcriptional repressor of lsr operon; ydeV (plu3141): putative kinase.
- lpdA. Site: TGTTGCGAGTTCTGTCACGTTA at -131 (score 3.9). Genes: lpdA (plu3621): Dihydrolipoamide dehydrogenase of pyruvate dehydrogenase complex (EC 1.8.1.4) @ Dihydrolipoamide dehydrogenase (EC 1.8.1.4).
- hupB. Site: AATAGTGAATTTTTTCAATAAG at -222 (score 3.5). Genes: hupB (plu3866): HU, DNA-binding transcriptional regulator, beta subunit.
- gdhA. Site: AAACACAACTTACCTCACATTT at -92 (score 3.5). Genes: gdhA (plu0122): NADP-specific glutamate dehydrogenase (EC 1.4.1.4).
- metK. Site: GTTTATACTCGCAATCACATAA at -205 (score 3.3). Genes: metK (plu3683): S-adenosylmethionine synthetase (EC 2.5.1.6).
- argC-argB-argG-argH. Site: TTTTTTGAATAAAAATACATTA at -59 (score 3.6). Genes: argC (plu4744): N-acetyl-gamma-glutamyl-phosphate reductase (EC 1.2.1.38); argB (plu4743): Acetylglutamate kinase (EC 2.7.2.8); argG (plu4742): Argininosuccinate synthase (EC 6.3.4.5); argH (plu4741): Argininosuccinate lyase (EC 4.3.2.1).
- cyaA. Site: AGGTGTTAAATTGATCACGTTT at -126 (score 4). Genes: cyaA (plu4643): Adenylate cyclase (EC 4.6.1.1).
- tnaA-tnaB. Site: TGGTTTAATGTCGATCACCGTA at -167 (score 3.6). Genes: tnaA (plu0799): Tryptophanase (EC 4.1.99.1); tnaB (plu0800): Low affinity tryptophan permease.
- aceB-aceA. Site: GTTTTTGATTTATTTTAAATAT at -65 (score 3.8). Genes: aceB (plu4396): malate synthase A; aceA (plu4395): isocitrate lyase.
- hupA. Site: AAACGTGATTTAATGCTTTAAA at -179 (score 3.4). Genes: hupA (plu0492): DNA-binding protein HU-alpha (HU-2).

Biological process: Carbon catabolism
Effector: Cyclic 3',5'-AMP
Regulator family: CRP
Regulator locus tag: plu0395
Regulog: Crp - Enterobacteriales
